Text mining of the figure suggests these Homo sapiens genes: KDR, SRC, CTNNB1, BCL2, BAD

Caption: Network analysis using Ingenuity pathway analysis (IPA) software. This figure depicts the merged networks of proteins/molecules targeted for novel therapies in HNSCCs. These proteins/molecules form a complex network responsible for survival and proliferation of cancer cells. Therefore, targeting this complex network with single agents or monotherapy is often a failure as blocking a single pathway triggers alternate signaling cascades to activate downstream targets for survival. The bold lines show a direct association among different proteins/molecules while the dashed lines represent indirect regulation or association among these proteins. As shown, all members of Erb family are directly associated; hence dowregulating/blocking one of the members does not block downstream signaling via Ras/Raf/Mapk and PI3K/Akt/mTOR pathway completely. Also, as shown in figure, these pathways are also being regulated by Insulin, TGF-β and KDR (VEGFR), PDGFR and HIF1α.
Paper: Overview of current and future biologically based targeted therapies in head and neck squamous cell carcinoma. Ajay Matta, et al. Head Neck Oncol. 2009;1:6-6. PMC2660327, F2
Pathway figure: Network analysis using Ingenuity pathway analysis (IPA) software
